EC 1.14.11.65: [histone H3]-dimethyl-L-lysine9 demethylase (BRENDA) (part 1 of 5)
Reaction: a [histone H3]-N6,N6-dimethyl-L-lysine9 + 2 2-oxoglutarate + 2 O2 = a [histone H3]-L-lysine9 + 2 succinate + 2 formaldehyde + 2 CO2
Class: Oxidoreductases > Acting on paired donors, with incorporation or reduction of molecular oxygen > With 2-oxoglutarate as one donor, and incorporation of one atom of oxygen into each donor
Synonyms: AOF2, AtJMJ17, BHC110, G9A/KMT1C, GLP/KMT1D, H3K4me2 demethylase, H3K9 demethylase, H3K9 histone demethylase, H3K9 Jumonji demethylase, H3K9 mono- and di-demethylase, H3K9Me2 demethylase, H3K9me2 methylase, H3K9me3 methylase, hairless, hairless protein, HDM, histone demethylase, histone demethylase JMJD1C, histone H3 Lys 9 demethylase, histone H3 lysine 9 demethylase, histone H3 lysine 9 Jumonji demethylase, histone H3 lysine 9 mono- and di-demethylase, histone H3K9 demethylase, histone lysine demethylase, IBM1, JHDM2A, JMJ25, JMJ27, JmjC domain-containing protein 27, jmjC histone demethylase, JmjC-domain-containing histone demethylase 2A, JMJD1A, JMJD1B, Jmjd2c histone demethylase, KDM1, KDM1A, Kdm3a, Kdm3b, KDM7A, KIAA0601, KIAA1718, LSD1, LSD1 demethylase, LSD1/KDM1, LSD2, lysine specific demethylase 1, lysine-specific demethylase 1, lysine-specific demethylase 1A, lysine-specific demethylase 3A, lysine-specific demethylase-1, lysine-specific histone demethylase 1, lysine-specific histone demethylase 2, More, NPAO, p110b, PHF8, PHF8/KIAA1718 histone demethylase, plant homeodomain finger protein 8, SPAC23E2.02, SPBC146.09c, Suv(Var)3-9/KMT1, SWIRM1, SWIRM2, Swm1, Swm1/2 complex, Swm2, [histone-H3]-lysine-4-demethylase

Metzger, E.; Wissmann, M.; Yin, N.; Muller, J.M.; Schneider, R.; Peters, A.H.; Gunther, T.; Buettner, R.; Schule, R. LSD1 demethylates repressive histone marks to promote androgen-receptor-dependent transcription (2005), Nature, 437, 436-439.
Organisms: Homo sapiens
Natural substrates and products: protein 6-N,6-N-dimethyl-L-lysine + 2-oxoglutarate + O2 -> protein 6-N-methyl-L-lysine + succinate + formaldehyde + CO2 (LSD1 relieves repressive histone marks by demethylation of histone H3 at lysine 9, thereby leading to derepression of androgen receptor target genes); protein 6-N-methyl-L-lysine + 2-oxoglutarate + O2 -> protein L-lysine + succinate + formaldehyde + CO2 (LSD1 relieves repressive histone marks by demethylation of histone H3 at lysine 9, thereby leading to derepression of androgen receptor target genes)
Inhibitors (-): Pargyline
Localisation: nucleus
Source tissue: prostate gland (lysine-specific demethylase 1 colocalizes with androgen receptor); prostate tumour cell (lysine-specific demethylase 1 colocalizes with androgen receptor)
Names used: BHC110; LSD1; lysine-specific demethylase 1; [histone-H3]-lysine-4-demethylase

Wellmann, S.; Bettkober, M.; Zelmer, A.; Seeger, K.; Faigle, M.; Eltzschig, H.K.; Buehrer, C. Hypoxia upregulates the histone demethylase JMJD1A via HIF-1 (2008), Biochem. Biophys. Res. Commun., 372, 892-897.
Organisms: Homo sapiens, Rattus norvegicus
Protein: KDM3A (Q9Y4C1) (hypoxia can stimulate enzyme mRNA and protein expression, involving binding of hypoxia-induced factor 1 to a specific hypoxia responsive element in the enzyme's promoter) [Homo sapiens]; Kdm3a (Q63679) (hypoxia can stimulate enzyme mRNA and protein expression involving binding of hypoxia-induced factor 1 to a specific hypoxia responsive element in the enzyme's promoter) [Rattus norvegicus]
Source tissue: brain (high basal expression with 2.3-fold increase in mRNA after 6 h of hypoxia) [Rattus norvegicus]; heart (3.3fold increase in mRNA after 6 h of hypoxia) [Rattus norvegicus]; HEK-293 cell (up-regulation of mRNA and protein after exposure to hypoxia or iron scavengers in vitro. Blocking of hypoxia-inducible factor 1 signaling abrogates the up-regulation) [Homo sapiens]; kidney (1.8fold increase in mRNA after 6 h of hypoxia) [Rattus norvegicus]; liver (7.7fold increase in mRNA after 6 h of hypoxia) [Rattus norvegicus]; mRNA expression is increased in most tissues of human fetuses in whom oxygen supply is low compared to postnatal levels [Homo sapiens]

Okada, Y.; Scott, G.; Ray, M.K.; Mishina, Y.; Zhang, Y. Histone demethylase JHDM2A is critical for Tnp1 and Prm1 transcription and spermatogenesis (2007), Nature, 450, 119-123.
Organisms: Mus musculus
Protein: Kdm3a (Q6PCM1)
Source tissue: spermatid (protein level is the highest in round spermatids, compared with spermatocyte and elogating spermatids); spermatocyte (protein level is the highest in round spermatids, compared with spermatocyte and elongating spermatids. Protein is not detectable in spermatogonia or gamma-H2AX-positive early pachytene spermatocytes); testis (high expression at both mRNA and protein level, significant increase during spermatogenesis. Expression during and after meiosis, preceding the expression of transition proteins and protamines)
Variants: enzyme disruption mutant, and expression of a fusion protein consisting of the first 506 amino acids of the enzyme fused to a beta-galactosidase/neomycin cassette. The fusion protein lacks the catalytic domain. Presence of the active enzyme is essential for spermatogenesis. Mutant mice exhibit post-meiotic chromatin condensation defects. The enzyme binds directly to and controls the expression of transition nuclear protein 1 and protamine genes
Names used: JHDM2A; JmjC-domain-containing histone demethylase 2A; JMJD1A

Ishimura, A.; Terashima, M.; Kimura, H.; Akagi, K.; Suzuki, Y.; Sugano, S.; Suzuki, T. Jmjd2c histone demethylase enhances the expression of Mdm2 oncogene (2009), Biochem. Biophys. Res. Commun., 389, 366-371.
Organisms: Mus musculus
Natural substrates and products: [histone H3]-N6,N6-dimethyl-L-lysine9 + 2 2-oxoglutarate + 2 O2 -> [histone H3]-L-lysine9 + 2 succinate + 2 formaldehyde + 2 CO2 (Jmjd2c is recruited to the P2 promoter region of Mdm2 gene resulting in demethylation of histone H3 lysine 9, as typically found in actively transcribed genes)
Substrates and products: [histone H3]-N6,N6-dimethyl-L-lysine9 + 2 2-oxoglutarate + 2 O2 -> [histone H3]-L-lysine9 + 2 succinate + 2 formaldehyde + 2 CO2
Localisation: nucleus
Variants: H190A (inactive mutant); overexpression of wild-type Jmjd2c, but not of mutant H190A, increases the expression of Mdm2 oncogene dependent on its demethylase activity, which leads to the reduction of p53 tumor suppressor gene product in the cells
Cloning: expression of FLAG-tagged wild-type and H190A mutant Jmjd2c in mouse embryonic fibroblasts
Names used: Jmjd2c histone demethylase

Lan, F.; Shi, Y. Epigenetic regulation: methylation of histone and non-histone proteins (2009), Sci. China C Life Sci., 52, 311-322.
Organisms: Drosophila melanogaster, Schizosaccharomyces pombe
Natural substrates and products: dynamic nature of histone methylation regulation on four of the main lysine sites of methylation on histone H3 and H4 tails, i.e. H3K4, H3K9, H3K27 and H3K36, overview. Methylation of non-histone proteins may be a general means to regulate epigenetic information [Drosophila melanogaster, Schizosaccharomyces pombe]; dynamic nature of histone methylation regulation on four of the main lysine sites of methylation on histone H3 and H4 tails, i.e. H3K4, H3K9, H3K27 and H3K36, overview. Methylation of non-histone proteins may be a general means to regulate epigenetic information. Upon stimulation, the bivalent domains segregate into either H3K4me3- or H3K27me3 marked genes for activation and repression, respectively [Drosophila melanogaster]; [histone H3]-N6,N6,N6-trimethyl-L-lysine4 + 3 2-oxoglutarate + 3 O2 -> [histone H3]-L-lysine4 + 3 succinate + 3 formaldehyde + 3 CO2 [Drosophila melanogaster]; [histone H3]-N6,N6-dimethyl-L-lysine4 + 2 2-oxoglutarate + 2 O2 -> [histone H3]-L-lysine4 + 2 succinate + 2 formaldehyde + 2 CO2 (LSD1 is associated with protein BHC80. Upon demethylation of H3K4me2 to H3K4me0 by LSD1/KDM1, BHC80 binds the demethylation product H3K4me0 to maintain LSD1/KDM1 at target loci and to prevent re-methylation of H3K4) [Drosophila melanogaster]; [histone H3]-N6,N6-dimethyl-L-lysine9 + 2 2-oxoglutarate + 2 O2 -> [histone H3]-L-lysine9 + 2 succinate + 2 formaldehyde + 2 CO2 (propagation of the silencing mark, H3K9me3, at the centromeric and Mating type regions requires the RNAi machinery and DNA recognition factors) [Schizosaccharomyces pombe]; [histone H3]-N6,N6-dimethyl-L-lysine9 + 2 2-oxoglutarate + 2 O2 -> [histone H3]-L-lysine9 + 2 succinate + 2 formaldehyde + 2 CO2 (the lysine methylase complexes recognize its own reaction products. The H3K9me2 methylases G9A/KMT1C and GLP/KMT1D, can also bind to their reaction product H3K9me2 via their ankyrin repeat domains) [Drosophila melanogaster]
Substrates and products: [histone H3]-N6,N6-dimethyl-L-lysine4 + 2 2-oxoglutarate + 2 O2 -> [histone H3]-L-lysine4 + 2 succinate + 2 formaldehyde + 2 CO2 [Drosophila melanogaster]; [histone H3]-N6,N6-dimethyl-L-lysine9 + 2 2-oxoglutarate + 2 O2 -> [histone H3]-L-lysine9 + 2 succinate + 2 formaldehyde + 2 CO2 [Drosophila melanogaster, Schizosaccharomyces pombe]
Activators (+): HP1a (Suv(Var)3-9/KMT1 interacts with HP1 that binds [histone H3]-N6,N6-trimethyl-L-lysine9) [Drosophila melanogaster]
Function: physiological function (histone methylation at H3K9 and demethylation at H3K4 play a role in the recruitment of DNA methylases. Co-existence of H3K4me3, an active methyl mark, and H3K27me3, a repressive mark, on developmentally important genes in stem cells) [Drosophila melanogaster]
Names used: G9A/KMT1C [Drosophila melanogaster]; GLP/KMT1D [Drosophila melanogaster]; H3K4me2 demethylase [Drosophila melanogaster]; H3K9me2 methylase [Drosophila melanogaster]; H3K9me3 methylase [Drosophila melanogaster]; KDM1 [Drosophila melanogaster]; LSD1 [Drosophila melanogaster]; LSD1/KDM1 [Drosophila melanogaster]; Suv(Var)3-9/KMT1 [Drosophila melanogaster]

Perillo, B.; Ombra, M.; Bertoni, A.; Cuozzo, C.; Sacchetti, S.; Sasso, A.; Chiariotti, L.; Malorni, A.; Abbondanza, C.; Avvedimento, E. DNA oxidation as triggered by H3K9me2 demethylation drives estrogen-induced gene expression (2008), Science, 319, 202-206.
Organisms: Homo sapiens
Natural substrates and products: [histone H3]-N6,N6-dimethyl-L-lysine9 + 2 2-oxoglutarate + 2 O2 -> [histone H3]-L-lysine9 + 2 succinate + 2 formaldehyde + 2 CO2; [histone H3]-N6-methyl-L-lysine9 + 2-oxoglutarate + O2 -> [histone H3]-L-lysine9 + succinate + formaldehyde + CO2
Substrates and products: LSD1 is also responsible for demethylation of H3K4me2
Activators (+): local demethylation of H3K9me2 is triggered by recruitment of liganded estrogen receptor ERalpha to chromatin
Inhibitors (-): Pargyline
Function: physiological function (H3 histone methylation and demethylation controls expression of estrogen-responsive genes, and DNA-bound estrogen receptor directs transcription by participating in bending chromatin to contact the RNA polymerase II recruited to the promoter driven by receptor-targeted demethylation of H3 lysine 9 through LSD1 at both enhancer and promoter sites, molecular mechanism, overview. The produced hydrogen peroxide, which modifies the surrounding DNA and recruits 8-oxoguanineDNA glycosylase 1 and topoisomerase IIb, triggering chromatin and DNA conformational changes that are essential for estrogen-induced transcription)
Localisation: nucleosome (LSD1 is present on chromatin in both the presence and the absence of estrogens); nucleus
Source tissue: breast cancer cell; fibroblast (primary); MCF-7 cell
Variants: LSD1 knockdown by siRNA inhibits 8-oxo-guanine production
Names used: LSD1; LSD1 demethylase

Suganuma, T.; Workman, J. Features of the PHF8/KIAA1718 histone demethylase (2010), Cell Res., 20, 861-862.
Organisms: Homo sapiens
Natural substrates and products: histone H3 N6,N6-dimethyl-L-lysine9 + 2-oxoglutarate + O2 -> histone H3 N6-methyl-L-lysine9 + succinate + formaldehyde + CO2 (PHF8 is able to demethylate H3K9me2 and H3K9me1); histone H3 N6-methyl-L-lysine9 + 2-oxoglutarate + O2 -> histone H3 L-lysine9 + succinate + formaldehyde + CO2; the PHD domain of human PHF8 interacts with the catalytic core in a manner similar to ceKIAA1718 of Caenorhabditis elegans, and the C-terminal coiled-coil region interacts with the catalytic core. JHDM1a binds methyl H3K36, while PHF8 does not
Substrates and products: histone H3 N6,N6-dimethyl-L-lysine9 + 2-oxoglutarate + O2 -> histone H3 N6-methyl-L-lysine9 + succinate + formaldehyde + CO2 (PHF8 is able to demethylate H3K9me2 and H3K9me1. The PHD domain adjacent to the catalytic domain in PHF8 may recognize methyl H3K9 and contribute to its demethylation)
Metals and ions: Fe2+ (in presence of Fe2+ and 2-oxoglutarate, Fe2+ sits in the center of the c-PHF8 catalytic core, which consists of nine hydrophobic residues. Binding of 2-oxoglutarate to Fe2+ does not drastically change the conformation, however it causes the side chain of Y257 to turn towards the substrate binding channel, to be in a position to contact the methyl group of K9me2)
Subunits: the PHD domain adjacent to the catalytic domain in PHF8 may recognize methyl H3K9 and contribute to its demethylation. PHF8 consists of 16 alpha-helices and 12 beta-strands, arranged in a similar manner to a known JmjC-domain-containing histone demethylase, JHDM1a. In the presence of Fe2+ and 2-oxoglutarate, Fe2+ sits in the center of the c-PHF8 catalytic core, which consists of nine hydrophobic residues
Crystal structure: PHF8
Names used: PHF8; PHF8/KIAA1718 histone demethylase

Cai, Y.; Fu, X.; Deng, Y. Histone demethylase JMJD1C regulates esophageal cancer proliferation Via YAP1 signaling (2017), Am. J. Cancer Res., 7, 115-124 .
Organisms: Homo sapiens
Protein: JMJD1C (Q15652)
Natural substrates and products: histone H3 N6,N6-dimethyl-L-lysine9 + 2-oxoglutarate + O2 -> histone H3 N6-methyl-L-lysine9 + succinate + formaldehyde + CO2
Function: malfunction (knockdown of JMJD1C inhibits esophageal cancer cell proliferation. Knockdown of JMJD1C represses the protein and mRNA levels of YAP1 via regulating the H3K9me2 activity, but not the H3K9me1 activity. Inhibition of EC cell proliferation by the knockdown of JMJD1C is rescued by overexpression of YAP1, YAP1 acts as an oncogene in tumor progression); physiological function (histone demethylase JMJD1C regulates esophageal cancer proliferation via YAP1 signaling. JMJD1C controls the proliferation of esophageal cancer via modulation of H3K9me2 activity, targeting the YAP1 gene expression and functions as a tumor suppressor in esophageal cancer. JMJD1C levels are positively correlated with the TNM stage)
Localisation: nucleus
Source tissue: EC-18 cell; Eca109 cell; esophageal epithelial cell; esophageal epithelium (enzyme JMJD1C is upregulated in patient esophageal cancer tissues and different esophageal cancer cell lines); HKESC-1 cell; KYSE-140 cell; KYSE-30 cell; NEEC-3 cell; normal esophageal epithelial cell; primary culture
Variants: knockdown of JMJD1C in esophageal cancer cell lines, generation of Eca-109 and EC-18 EC cells that stably express JMJD1C shRNA
Cloning: quantitative RT-PCR enzyme expression analysis
Names used: histone demethylase JMJD1C

El Mansouri, F.; Nebbaki, S.; Kapoor, M.; Afif, H.; Martel-Pelletier, J.; Pelletier, J.; Benderdour, M.; Fahmi, H. Lysine-specific demethylase 1-mediated demethylation of histone H3 lysine 9 contributes to interleukin 1beta-induced microsomal prostaglandin E synthase 1 expression in human osteoarthritic chondrocytes (2014), Arthritis Res. Ther., 16, R113 .
Organisms: Homo sapiens
Protein: KDM1A (O60341)
Natural substrates and products: histone H3 N6,N6-dimethyl-L-lysine9 + 2-oxoglutarate + O2 -> histone H3 N6-methyl-L-lysine9 + succinate + formaldehyde + CO2; histone H3 N6-methyl-L-lysine9 + 2-oxoglutarate + O2 -> histone H3 L-lysine9 + succinate + formaldehyde + CO2
Substrates and products: histone H3 N6,N6,N6-trimethyl-L-lysine9 is no substrate
Cofactors: FAD (required, LSD1 utilizes FAD as an essential cofactor in catalyzing demethylation of mono- and di-methylated H3K9. Interleukin-1-induced H3K9 demethylation and LSD1 recruitment in human chondrocytes are not associated with significant changes in FAD levels)
Metals and ions: Fe2+ (required)
Activators (+): interleukin-1beta enhances recruitment of LSD1 to mPGES-1 promoter
Inhibitors (-): Pargyline; tranylcypromine
Function: evolution (the enzyme belongs to the superfamily of flavin adenine dinucleotide (FAD)dependent amine oxidases); malfunction (both pharmacological inhibition of LSD1 and small interfering RNA (siRNA) knockdown prevents interleukin 1beta-induced H3K9 demethylation at the mPGES-1 promoter as well as concomitant mPGES-1 protein expression. The level of LSD1 expression is elevated in osteoarthritis cartilage); physiological function (lysine-specific demethylase 1-mediated demethylation of histone H3 lysine 9 contributes to interleukin 1beta-induced microsomal prostaglandin E synthase 1 (mPGES-1) expression in human osteoarthritic chondrocytes. mPGES-1 catalyzes the terminal step in the biosynthesis of PGE2, a critical mediator in the pathophysiology of osteoarthritis. Histone methylation plays an important role in epigenetic gene regulation. LSD1 modulates gene expression through demethylation of either H3K4 or H3K9. H3K9 methylation usually suppresses transcription, whereas H3K4 methylation generally activates transcription. The induction of mPGES-1 expression by interleukin-1beta is associated with decreased levels of mono- and dimethylated H3K9, but not trimethylated H3K9, at the mPGES-1 promoter correlating with the recruitment of the histone demethylase LSD1)
Localisation: chromatin; mitochondrion (enzyme LSD1 is present at the proximal region of the microsomal PGES-1 promoter)
Source tissue: chondrocyte (osteoarthritic chondrocytes)
Variants: the enzyme is knocked out by expression of specific siRNA for LSD1 in chondrocytes
Cloning: gene KDM1A, real-time PCR enzyme expression analysis
Names used: BHC110; KDM1A; LSD1; lysine-specific demethylase 1; NPAO; p110b

Shen, Y.; Pan, X.; Zhao, H. The histone demethylase PHF8 is an oncogenic protein in human non-small cell lung cancer (2014), Biochem. Biophys. Res. Commun., 451, 119-125 .
Organisms: Homo sapiens
Protein: PHF8 (Q9UPP1)
Natural substrates and products: histone H3 N6,N6-dimethyl-L-lysine9 + 2-oxoglutarate + O2 -> histone H3 N6-methyl-L-lysine9 + succinate + formaldehyde + CO2; histone H3 N6-methyl-L-lysine9 + 2-oxoglutarate + O2 -> histone H3 L-lysine9 + succinate + formaldehyde + CO2; histone H4 N6-methyl-L-lysine20 + 2-oxoglutarate + O2 -> histone H4 L-lysine20 + succinate + formaldehyde + CO2
Function: malfunction (PHF8 knockdown induces DNA damage and apoptosis in lung cancer cells. miR-21 knockdown blocks the effects of PHF8 on proliferation and apoptosis of lung cancer cells. Cell proliferation and colonyforming activity are markedly reduced when PHF8 is knocked down in A-549, LC-AI, and NCI-H292 cells); physiological function (PHF8 is a JmjC domain-containing protein and erases repressive histone marks including H4K20me1 and H3K9me1/2. It binds to H3K4me3, an active histone mark usually located at transcription start sites (TSSs), through its plant homeo-domain, and is thus recruited and enriched in gene promoters. PHF8 is involved in the development of several types of cancer, including leukemia, prostate cancer, and esophageal squamous cell carcinoma. PHF8 promotes miR-21 expression in human lung cancer, and PHF8 promotes lung cancer cell growth and survival by regulating miR-21. PHF8 is an oncogenic protein in human non-small cell lung cancer (NSCLC) and is upregulated in human NSCLC tissues. PHF8 regulates lung cancer cell growth and transformation. High PHF8 expression predicts poor survival)
Localisation: nucleus
Source tissue: A-549 cell; NCI-H292 cell; non-small cell lung cancer cell; RERF-LC-AI cell
Variants: enzyme knockdown by expression of specific sh-RNAs targeting PHF8 in HEK 293 T cells
Cloning: gene PHF8, quantitative real-time PCR enzyme expression analysis
Names used: histone demethylase; PHF8; plant homeodomain finger protein 8

Choi, J.Y.; Jo, S.A. KDM7A histone demethylase mediates TNF-alpha-induced ICAM1 protein upregulation by modulating lysosomal activity (2016), Biochem. Biophys. Res. Commun., 478, 1355-1362 .
Organisms: Homo sapiens
Protein: KDM7A (Q6ZMT4)
Natural substrates and products: histone H3 N6,N6-dimethyl-L-lysine9 + 2-oxoglutarate + O2 -> histone H3 N6-methyl-L-lysine9 + succinate + formaldehyde + CO2
Function: malfunction (knockdown of KDM7A by a small interfering RNA reduces the ICAM1 protein level and leukocyte adhesion without an effect on ICAM1 mRNA expression. In contrast, a KDM1B knockdown does not affect TNF-alpha-induced ICAM1 expression. Lysosome inhibitors increase the TNF-alpha-induced ICAM1 protein level and restore KDM7A knockdown-induced downregulation of ICAM1. In contrast, the KDM7A knockdown has no effect on proteasome-mediated ICAM1 degradation, but knockdown of KDM7A enhances CHX-induced ICAM1 protein degradation); physiological function (histone demethylase KDM7A mediates TNF-alpha-induced ICAM1 protein upregulation by modulating lysosomal activity. KDM7A-mediated ICAM1 protein upregulation is likely related to protein stability, not a histone-mediated epigenetic mechanism, role of KDM7A in ICAM1 protein stabilization via a lysosome-dependent pathway, overview)
Localisation: lysosome; nucleus
Source tissue: brain; microvascular endothelial cell
Variants: knockdown of KDM7A by siRNA transfection
Cloning: gene KDM7A, quantitative RT-PCR enzyme expression analysis
Names used: KDM7A

Burg, J.M.; Gonzalez, J.J.; Maksimchuk, K.R.; McCafferty, D.G. Lysine-specific demethylase 1A (KDM1A/LSD1) product recognition and kinetic analysis of full-length histones (2016), Biochemistry, 55, 1652-1662 .
Organisms: Homo sapiens
Protein: KDM1A (O60341)
Natural substrates and products: histone H3 N6,N6-dimethyl-L-lysine9 + 2-oxoglutarate + O2 -> histone H3 N6-methyl-L-lysine9 + succinate + formaldehyde + CO2; histone H3 N6-methyl-L-lysine9 + 2-oxoglutarate + O2 -> histone H3 L-lysine9 + succinate + formaldehyde + CO2; KDM1A catalyzes the oxidative demethylation of histone H3K4me1/2 and H3K9me1/2 as well as non-histone substrates; [histone H3]-N6,N6-dimethyl-L-lysine 9 + 2-oxoglutarate + O2 -> [histone H3]-N6-methyl-L-lysine 9 + succinate + formaldehyde + CO2; [histone H3]-N6-methyl-L-lysine 9 + 2-oxoglutarate + O2 -> [histone H3]-L-lysine 9 + succinate + formaldehyde + CO2
Substrates and products: the enzyme also catalyzes the demethylation of histone H3 N6,N6-dimethyl-L-lysine4 and histone H3 N6-methyl-L-lysine4. Histone H3 is the preferred histone substrate of KDM1A compared to histones H2A, H2B, and H4. KDM1A likely contains a histone H3 secondary specificity element on the enzyme surface that contributes significantly to its recognition of substrates and products. Kinetic analysis of full-length histone products against KDM1A. KDM1A requires a minimal substrate corresponding to the first 21 residues of the N-terminal histone H3 tail for efficient demethylation activity; the bifunctional enzyme catalyzes the demethylation of H3K4me2/me1 (EC 1.14.99.66) and H3K9me2/me1, as well as non-histone substrates. Tight-binding nature of the H3/KDM1A interaction, kinetics, overview. No other core histones exhibits inhibition of KDM1A demethylation activity, which is consistent with H3 being the preferred histone substrate of KDM1A versus H2A, H2B, and H4. Kinetic analysis of full-length histone products against KDM1A. KDM1A requires a minimal substrate corresponding to the first 21 residues of the N-terminal histone H3 tail for efficient demethylation activity. Recombinant KDM1A/LSD11 forms a complex in vitro with recombinant transcription factor CoREST
Cofactors: FAD (dependent on); FAD (dependent on, required for catalysis. THe FAD is noncovalently bound at the amine oxidase domain (AOD))
Inhibitors (-): H3 1-21 peptide (21-mer H3-derived peptide); histone H3 (full-length histone H3, H3_1-135, which lacks any posttranslational modifications, is a tight-binding, competitive inhibitor of KDM1A demethylation activity. Full-length H3 rapidly reaches equilibrium with KDM1A and shows 100fold increased binding affinity compared to a 21-mer H3-derived peptide; full-length histone H3, which lacks any posttranslational modifications, is a tight-binding, competitive inhibitor of KDM1A demethylation activity with a Ki of 18.9 nM, a value that is approximately 100fold higher than that of the 21-mer peptide of H3. The relative H3 affinity is independent of preincubation time, suggesting that H3 rapidly reaches equilibrium with KDM1A, tight-binding nature of the H3/KDM1A interaction, kinetics, overview. No other core histones exhibits inhibition of KDM1A demethylation activity, which is consistent with H3 being the preferred histone substrate of KDM1A versus H2A, H2B, and H4. Inhibition profiling of full-length histone H3 against KDM1A); KDM1A tolerance for 3-[(3-cholamidopropyl)-dimethylammonio]-1-propanesulfonate (CHAPS) at 0.01% w/v and dimethyl sulfoxide (DMSO) at 10% v/v; no other core histones exhibit inhibition of KDM1A demethylation activity. Kinetic analysis of full-length histone products against KDM1A; peptide H31-21 (21-mer H3-derived peptide)
Ki: kinetic analysis of full-length histone products against KDM1A; 0.0000189 mM for histone H3 (pH 7.5, 25°C, recombinant enzyme); 0.00177 mM for H3 1-21 peptide (pH 7.5, 25°C, recombinant enzyme); 0.0018 mM for peptide H31-21 (pH 7.5, 25°C); 0.00189 mM for histone H3 (pH 7.5, 25°C)
IC50: 0.000153 mM for histone H3 (pH 7.5, 25°C, recombinant enzyme); 0.00484 mM for peptide H31-21 (pH 7.5, 25°C); 0.00484 mM for H3 1-21 peptide (pH 7.5, 25°C, recombinant enzyme)
Function: KDM1A likely contains a histone H3 secondary specificity element on the enzyme surface that contributes significantly to its recognition of substrates and products. The active site is too sterically restricted to encompass the minimal H3 21-mer peptide substrate footprint; although the active site is expanded compared to that of members of the greater amine oxidase superfamily, it is too sterically restricted to encompass the minimal 21-mer peptide substrate footprint. The remainder of the substrate/product is therefore expected to extend along the surface of KDM1A; physiological function (the enzyme catalyzes the oxidative demethylation of histone H3K4me1/2 and H3K9me1/2 repressing and activating transcription, respectively. Although the enzyme itself is sufficient for demethylation of peptide and histone substrates, activity toward nucleosomes in vitro is regulated by its interaction with CoREST, the minimal portion of which contains the linker and SANT2 domain or possibly the SANT1 domain); physiological function (lysine-specific demethylase 1A (KDM1A/LSD1) is a FAD-dependent enzyme that catalyzes the oxidative demethylation of histone H3K4me1/2 and H3K9me1/2 repressing and activating transcription, respectively)
Localisation: nucleus
Subunits: from N- to C-terminus, KDM1A is composed of an unstructured region that contains the nuclear localization signal and three structured domains: a SWI3p, Rsc8p, and Moira (SWIRM) domain, an amine oxidase domain (AOD), and an unprecedented intervening domain within the AOD colloquially known as the tower. The tower domain of KDM1A is composed of two antiparallel alpha-helices (termed TalphaA and TalphaB) that form a coiled coil and extend approximately 100 A from the AOD; from N- to C-terminus, KDM1A is composed of an unstructured region that contains the nuclear localization signal and three structured domains: a SWI3p, Rsc8p, and Moira (SWIRM) domain, an amine oxidase domain (AOD), and an unprecedented intervening domain within the AOD colloquially known as the tower. The tower domain of KDM1A is composed of two antiparallel alpha-helices (termed TalphaA and TbetaB) that form a coiled coil and extend approximately 100 A from the amine oxidase domain (AOD)
pH optimum: 7.5 (assay at)
Temperature optimum: 25 °C (assay at)
Cloning: gene KDM1A, codon optimized, recombinant expression of the enzyme LSD1, residues 151-852, in Escherichia coli
Names used: AOF2; BHC110; KDM1A; KIAA0601; LSD1; lysine-specific demethylase 1A; p110b

Maina, P.K.; Shao, P.; Jia, X.; Liu, Q.; Umesalma, S.; Marin, M.; Long, D.; Concepcion-Roman, S.; Qi, H.H. Histone demethylase PHF8 regulates hypoxia signaling through HIF1alpha and H3K4me3 (2017), Biochim. Biophys. Acta, 1860, 1002-1012 .
Organisms: Homo sapiens
Protein: PHF8 (Q9UPP1), KDM3A (Q9Y4C1)
Natural substrates and products: [histone H3]-N6,N6-dimethyl-L-lysine 9 + 2-oxoglutarate + O2 -> [histone H3]-N6-methyl-L-lysine 9 + succinate + formaldehyde + CO2; [histone H3]-N6-methyl-L-lysine 9 + 2-oxoglutarate + O2 -> [histone H3]-L-lysine 9 + succinate + formaldehyde + CO2
Substrates and products: the bifunctional enzyme catalyzes the demethylation of H3K9me2/me1 and H3K27me3/me2 (EC 1.14.11.68), as well as monomethylated histone H4 Lys20 residue (H4K20Me1). PHF8 acts upstream of KDM3A to regulate specific hypoxia-induced NED markers; [histone H4]-N6-methyl-L-lysine 20 + 2-oxoglutarate + O2 -> [histone H4]-L-lysine 20 + succinate + formaldehyde + CO2
Function: malfunction (PHF8 knockout inhibits the hypoxic activation of HIF1alpha protein, and attenuates the upregulation of KDM3A and ENO2 proteins. The fact that PHF8 knockdown by shRNAs in LNCaP cells does not affect HIF1A mRNA when compared with the impaired activation of HIF1alpha protein suggests that PHF8 indirectly regulates HIF1alpha protein); physiological function (histone demethylase PHF8 plays an essential role in hypoxia signaling. Knockdown or knockout of PHF8 reduces the activation of HIF1alpha and the induction of HIF1alpha target genes including KDM3A. PHF8 regulates hypoxia inducible genes mainly through sustaining the level of trimethylated histone 3 lysine 4 (H3K4me3). The positive role of PHF8 in hypoxia signaling extends to hypoxia-induced neuroendocrine differentiation, wherein PHF8 cooperates with KDM3A to regulate the expression of neuroendocrine differentiation genes. The role of PHF8 in hypoxia signaling is associated with the presence of full-length androgen receptor in castration-resistant prostate cancer cells); physiological function (histone demethylase PHF8 regulates hypoxia signaling through HIF1alpha and H3K4me3. Enzyme PHF8 binds and stabilizes histone H3 N6,N6,N6-trimethyl-L-lysine4, PHF8 is important in maintaining H3K4me3 levels on hypoxia-inducible genes, regulation, overview. PHF8 cooperates with KDM3A (EC 1.14.11.65) and PHF8 plays a role in hypoxia signaling. The regulation of hypoxia signaling by PHF8 is associated with androgen receptor AR status in prostate cancer cells)
Expression: up-regulated (treatment by hypoxia (1% O2, 6 days) but not by androgen deprivation or interleukin-6, leads to posttranscriptional upregulation of PHF8 in LNCaP cells)
Localisation: nucleus
Source tissue: HEK-293T cell; LNCaP cell; Phoenix-A cell; prostate gland cancer cell; RWPE-1 cell
Variants: F279S (site-directed mutagenesis); knockdown or knockout of PHF8 in 293T cells by RNAi or CRISPR-Cas9 system. The small guide RNAs (sgRNAs) target exon 8, which encodes amino acids 262-315 of the JmjC domain, and abolish PHF8 expression
Names used: histone demethylase; PHF8